Pathway: protoheme biosynthesis
Organism: Pelagibacter ubique (strain HTCC1062)

Class: Porphyrin-containing compound metabolism

Sub-pathway: protoheme from protoporphyrin-IX
Step 1 of 1: Ferrochelatase, gene hemH (SAR11_0346), UniProt Q4FNS1, EC 4.98.1.1
  heme b + 2 H(+) = protoporphyrin IX + Fe(2+) [RHEA:22584]
  Location: Cytoplasm
  Function: Catalyzes the ferrous insertion into protoporphyrin IX.
  Evidence for the pathway: by sequence model
